Drug: Hydrocortisone hemisuccinate (USP)
KEGG drug D04467

## Properties
- Formula: C25H34O8. H2O
- Exact mass: 480.2359
- Mol weight: 480.55

## Efficacy
- Anti-inflammatory, Glucocorticoid receptor agonist

## Targets
- NR3C1 (GR)

## Pathways of the targets
- Neuroactive ligand-receptor interaction (hsa04080)

## Metabolism
- Enzyme: CYP3A

## Class
- Anti-inflammatory
- DG01955  Corticosteroid
- DG02068  Glucocorticoid
- Metabolizing enzyme substrate
- DG01633  CYP3A/CYP3A4 substrate

## Classification
- Anatomical Therapeutic Chemical (ATC) classification > A ALIMENTARY TRACT AND METABOLISM > A01 STOMATOLOGICAL PREPARATIONS > A01A STOMATOLOGICAL PREPARATIONS > A01AC Corticosteroids for local oral treatment > A01AC03 Hydrocortisone
- Anatomical Therapeutic Chemical (ATC) classification > A ALIMENTARY TRACT AND METABOLISM > A07 ANTIDIARRHEALS, INTESTINAL ANTIINFLAMMATORY/ANTIINFECTIVE AGENTS > A07E INTESTINAL ANTIINFLAMMATORY AGENTS > A07EA Corticosteroids acting locally > A07EA02 Hydrocortisone
- Anatomical Therapeutic Chemical (ATC) classification > C CARDIOVASCULAR SYSTEM > C05 VASOPROTECTIVES > C05A AGENTS FOR TREATMENT OF HEMORRHOIDS AND ANAL FISSURES FOR TOPICAL USE > C05AA Corticosteroids > C05AA01 Hydrocortisone
- Anatomical Therapeutic Chemical (ATC) classification > D DERMATOLOGICALS > D07 CORTICOSTEROIDS, DERMATOLOGICAL PREPARATIONS > D07A CORTICOSTEROIDS, PLAIN > D07AA Corticosteroids, weak (group I) > D07AA02 Hydrocortisone
- Anatomical Therapeutic Chemical (ATC) classification > D DERMATOLOGICALS > D07 CORTICOSTEROIDS, DERMATOLOGICAL PREPARATIONS > D07X CORTICOSTEROIDS, OTHER COMBINATIONS > D07XA Corticosteroids, weak, other combinations > D07XA01 Hydrocortisone
- Anatomical Therapeutic Chemical (ATC) classification > H SYSTEMIC HORMONAL PREPARATIONS, EXCL. SEX HORMONES AND INSULINS > H02 CORTICOSTEROIDS FOR SYSTEMIC USE > H02A CORTICOSTEROIDS FOR SYSTEMIC USE, PLAIN > H02AB Glucocorticoids > H02AB09 Hydrocortisone
- Anatomical Therapeutic Chemical (ATC) classification > S SENSORY ORGANS > S01 OPHTHALMOLOGICALS > S01B ANTIINFLAMMATORY AGENTS > S01BA Corticosteroids, plain > S01BA02 Hydrocortisone
- Anatomical Therapeutic Chemical (ATC) classification > S SENSORY ORGANS > S01 OPHTHALMOLOGICALS > S01C ANTIINFLAMMATORY AGENTS AND ANTIINFECTIVES IN COMBINATION > S01CB Corticosteroids/antiinfectives/mydriatics in combination > S01CB03 Hydrocortisone
- Anatomical Therapeutic Chemical (ATC) classification > S SENSORY ORGANS > S02 OTOLOGICALS > S02B CORTICOSTEROIDS > S02BA Corticosteroids > S02BA01 Hydrocortisone
- Drug groups > Anti-inflammatory > DG01955  Corticosteroid > DG02068  Glucocorticoid > DG00012  Hydrocortisone
- Drug groups > Metabolizing enzyme substrate > DG01633  CYP3A/CYP3A4 substrate > DG00012  Hydrocortisone
- Target-based classification of drugs > Nuclear receptors > Estrogen like receptors > 3-Ketosteroid receptor > NR3C1 (GR)
- Drug metabolizing enzymes and transporters [br08309.html] > Drug metabolizing enzymes

## Comment
- ATC code: A01AC03 A07EA02 C05AA01 D07AA02 D07XA01 H02AB09 S01BA02 S01CB03 S02BA01
- Chemical structure group: DG00012
- Product (DG00012): D00088<JP/US> D00165<US> D00977<JP> D00978<JP/US> D01619<JP/US> D01886<JP> D02288<US>

## Cross-references
- CAS: 83784-20-7
- PubChem: 47206324
- LigandBox: D04467
